Organism: Gallus gallus

Receptors in cell-cell communication lists:
1. APP: listed by ConnectomeDB2025; inferred from the human pair; PMID 34515635
2. FZD1 (Frizzled-1): listed by ConnectomeDB2025; inferred from the human pair; PMID 10557084, 25605717, 28733458
3. FZD10 (Frizzled-10): listed by ConnectomeDB2025; PMID 24599775, 28733458
4. FZD2 (Frizzled-2 (Fragment)): listed by ConnectomeDB2025; inferred from the human pair; PMID 19910923, 25605717, 28733458
5. FZD3 (Frizzled-3 (Fragment)): listed by ConnectomeDB2025; inferred from the human pair; PMID 18212053
6. FZD4 (Frizzled-4): listed by ConnectomeDB2025; inferred from the human pair; PMID 25605717, 27458145, 28733458, 30304675
7. FZD5: listed by ConnectomeDB2025; inferred from the human pair; PMID 22753465, 25605717, 28733458, 37014927
8. FZD6 (Frizzled-6 (Fragment)): listed by ConnectomeDB2025; inferred from the human pair; PMID 21128903, 21665003, 24873871, 30594556
9. FZD7 (Frizzled-7): listed by ConnectomeDB2025; inferred from the human pair; PMID 25605717, 28733458
10. FZD8 (Frizzled-8 (Fragment)): listed by ConnectomeDB2025; inferred from the human pair; PMID 20093360, 22303445, 25605717, 30304675
11. GPC3: listed by ConnectomeDB2025; inferred from the human pair; PMID 30963603
12. GPC5: listed by ConnectomeDB2025; inferred from the human pair; PMID 27157618
13. LGR5: listed by ConnectomeDB2025; inferred from the human pair; PMID 22473993
14. LRP5: listed by ConnectomeDB2025; inferred from the human pair; PMID 11336703
15. LRP6: listed by ConnectomeDB2025; inferred from the human pair; PMID 12897152, 20093360, 20713706, 30594556, 33545636
16. PTK7 (Inactive tyrosine-protein kinase 7): listed by ConnectomeDB2025; inferred from the human pair; PMID 21772251, 28420671
17. RYK: listed by ConnectomeDB2025; inferred from the human pair; PMID 15454084

Ligand: WNT3A
Protein name: Protein Wnt-3a